EC 2.3.1.78: heparan-alpha-glucosaminide N-acetyltransferase (BRENDA) (part 1 of 2)
Reaction: acetyl-CoA + heparan sulfate alpha-D-glucosaminide = CoA + heparan sulfate N-acetyl-alpha-D-glucosaminide
Class: Transferases > Acyltransferases > Transferring groups other than aminoacyl groups
Synonyms: acetyl-CoA:alpha-glucosaminide N-acetyltransferase, acetyl-coenzyme A-alpha-glucosaminide N-acetyltransferase, acetyl-coenzyme A:alpha-glucosaminide N-acetyltransferase, acetyl-coenzyme:alpha-D-2-amino-glucosamine transferase, acetyltransferase, alpha-glucosaminide, acetyl–coenzyme A:alpha-glucosaminide N-acetyltransferase, GNAT, heparan sulfate acetyl-CoA: alpha-glucosaminide N-acetyltransferase, heparan sulfate acetyl-CoA:alpha-glucosaminide N-acetyltransferase, HGSNAT, TMEM76, transmembrane protein 76
KEGG pathways: Glycosaminoglycan degradation

Klein, U.; Kresse, H.; Von Figura, K. Sanfilippo syndrome type C: deficiency of acetyl-CoA: alpha-glucosaminide N-acetyltransferase in skin fibroblasts (1978), Proc. Natl. Acad. Sci. USA, 75, 5185-5189.
Organisms: Homo sapiens
Natural substrates and products: acetyl-CoA + heparan sulfate alpha-D-glucosaminide -> CoA + heparan sulfate N-acetyl-alpha-D-glucosaminide (initial step in heparan sulfate degradation); enzyme deficiency leads to Sanfilippo syndrome type C, i.e. mucopolysaccharidosis III C
Substrates and products: acetyl-CoA + heparan sulfate alpha-D-glucosaminide -> CoA + heparan sulfate N-acetyl-alpha-D-glucosaminide (brings about the acetylation of glucosamine groups of heparan sulfate and heparin from which the sulfate has been removed)
Source tissue: skin fibroblast (deficiency on fibroblasts from patients with Sanfillippo syndrome type C)
pH optimum: 5.5 (about)
pH range: 5-7 (half-maximal activity at pH 5.0 and pH 7.0)
Temperature optimum: 37 °C (assay at)

Pohlmann, R.; Klein, U.; Fromme, H.G.; Von Figura, K. Localisation of acetyl-CoA: alpha-glucosaminide N-acetyltransferase in microsomes and lysosomes of rat liver (1981), Hoppe-Seyler's Z. Physiol. Chem., 362, 1199-1207.
Organisms: Rattus norvegicus
Substrates and products: acetyl-CoA + heparan sulfate alpha-D-glucosaminide -> CoA + heparan sulfate N-acetyl-alpha-D-glucosaminide (brings about the acetylation of glucosamine groups of heparan sulfate and heparin from which the sulfate has been removed)
Inhibitors (-): Hg2+ (complete inhibition); Zn2+
Specific activity: 0.008 µmol/min/mg
Localisation: lysosome (membrane bound, about one fourth of the activity); microsome (membrane-bound, greater part of activity is recovered in microsomes)
Source tissue: liver
pH optimum: 6-8

Bame, K.J.; Rome, L.H. Acetyl-CoA: alpha-glucosaminide N-acetyltransferase from rat liver (1987), Methods Enzymol., 138, 607-611.
Organisms: Rattus norvegicus
Reaction and mechanism: acetyl-CoA + heparan sulfate alpha-D-glucosaminide = CoA + heparan sulfate N-acetyl-alpha-D-glucosaminide (di-iso ping-pong mechanism)
Natural substrates and products: acetyl-CoA + heparan sulfate alpha-D-glucosaminide -> CoA + heparan sulfate N-acetyl-alpha-D-glucosaminide
Substrates and products: acetyl-CoA + alpha-D-glucosamine -> CoA + N-acetyl-alpha-D-glucosamine; acetyl-CoA + heparan sulfate alpha-D-glucosaminide -> CoA + heparan sulfate N-acetyl-alpha-D-glucosaminide (brings about the acetylation of glucosamine groups of heparan sulfate and heparin from which the sulfate has been removed)
Activators (+): methyl methanethiolsulfonate (activates the membrane-bound enzyme 1.5fold); taurodeoxycholate (2 to 3fold increase of activity); Triton X-100 (2 to 3fold increase of activity)
Inhibitors (-): 2-mercaptoethanol (membrane-bound enzyme is insensitive, solubilized enzyme is inactivated); alpha-D-glucosamine 6-phosphate (weak); alpha-methyl-D-glucose (weak); cellobiose (weak); chitin; chitosan; coenzyme A (noncompetitive); dithiothreitol (solubilized protein); maltose (weak); iodoacetamide and N-ethylmaleimide are not inhibitory; N-acetyl-alpha-D-glucosamine; N-acetyl-beta-D-glucosamine (noncompetitive against acetyl-CoA); N-laurylsarcosine (1%); p-chloromercuribenzoate; sucrose (weak); Zwittergent (1%)
Ki: 3-7 mM for coenzyme A; 15-17 mM for N-acetyl-alpha-D-glucosamine
KM: 0.29-0.3 mM for alpha-D-glucosamine; 0.55 mM for acetyl-CoA
Source tissue: liver
pH optimum: 5.5 (above, broad maximum)
Temperature optimum: 45 °C (membrane-bound form)
Temperature range: 45-55 °C
Thermal stability: 37 °C (5 min, solubilized enzyme, 50% loss of activity)
Stability: solubilized enzyme, not stable
Storage: -70°C, membrane-bound enzyme, 12 months stable; 4°C, solubilized enzyme, 25% loss of activity after 7 days

Bame, K.J.; Rome, L.H. Acetyl-coenzyme A:alpha-glucosaminide N-acetyltransferase. Evidence for an active site histidine residue (1986), J. Biol. Chem., 261, 10127-10132.
Organisms: Rattus norvegicus
Reaction and mechanism: acetyl-CoA + heparan sulfate alpha-D-glucosaminide = CoA + heparan sulfate N-acetyl-alpha-D-glucosaminide (transmembranal reaction mechanism)
Natural substrates and products: acetyl-CoA + heparan sulfate alpha-D-glucosaminide -> CoA + heparan sulfate N-acetyl-alpha-D-glucosaminide; enzyme is acetylated at the cytoplasmic side of the lysosome and the acetyl group is then transferred to the inside where it is used to acetylate heparan sulfate
Substrates and products: acetyl-CoA + heparan sulfate alpha-D-glucosaminide -> CoA + heparan sulfate N-acetyl-alpha-D-glucosaminide (brings about the acetylation of glucosamine groups of heparan sulfate and heparin from which the sulfate has been removed)
Inhibitors (-): diethyl dicarbonate (reversible by incubation with hydroxylamine, binds a histidine residue at the active site); iodoacetamide and N-ethylmaleimide are not inhibitory; N-bromosuccinimide (binds a histidine residue at the active site); p-chloromercuribenzoate (binding site is not the active site)
Localisation: lysosome (enzyme is acetylated at the cytoplasmic side of the lysosome and the acetyl group is then transferred to the inside where it is used to acetylate heparan sulfate)
Source tissue: liver

Bame, K.J.; Rome, L.H. Acetyl coenzyme A:alpha-glucosaminide N-acetyltransferase. Evidence for a transmembrane acetylation mechanism (1985), J. Biol. Chem., 260, 11293-11299.
Organisms: Rattus norvegicus
Reaction and mechanism: acetyl-CoA + heparan sulfate alpha-D-glucosaminide = CoA + heparan sulfate N-acetyl-alpha-D-glucosaminide (di-iso ping-pong mechanism); acetyl-CoA + heparan sulfate alpha-D-glucosaminide = CoA + heparan sulfate N-acetyl-alpha-D-glucosaminide (transmembranal reaction mechanism)
Natural substrates and products: acetyl-CoA + heparan sulfate alpha-D-glucosaminide -> CoA + heparan sulfate N-acetyl-alpha-D-glucosaminide; enzyme is acetylated at the cytoplasmic side of the lysosome and the acetyl group is then transferred to the inside where it is used to acetylate heparan sulfate
Substrates and products: acetyl-CoA + alpha-D-glucosamine -> CoA + N-acetyl-alpha-D-glucosamine; acetyl-CoA + heparan sulfate alpha-D-glucosaminide -> CoA + heparan sulfate N-acetyl-alpha-D-glucosaminide (brings about the acetylation of glucosamine groups of heparan sulfate and heparin from which the sulfate has been removed)
Inhibitors (-): acetyl-CoA; coenzyme A; iodoacetamide and N-ethylmaleimide are not inhibitory; N-acetyl-alpha-D-glucosamine; N-acetyl-beta-D-glucosamine; p-chloromercuribenzoate
Ki: 3 mM for coenzyme A (versus acetyl-CoA); 7 mM for coenzyme A (versus N-acetyl-alpha-D-glucosamine); 15 mM for N-acetyl-alpha-D-glucosamine (versus glusosamine, no detergents added); 16.5 mM for N-acetyl-alpha-D-glucosamine (versus acetyl-CoA, no detergents added)
KM: 0.29-0.3 mM for alpha-D-glucosamine; 0.55 mM for acetyl-CoA
Localisation: lysosome (enzyme is acetylated at the cytoplasmic side of the lysosome and the acetyl group is then transferred to the inside where it is used to acetylate heparan sulfate)
Source tissue: liver
pH optimum: transmembrane transfer; 6
pH range: 5-5.5 (pH 5.0: about 30% of activity maximum, pH 5.5: maximum activity above)
Temperature optimum: 37 °C (assay at)

Reynertson, R.; Campbell, P.; Ford, J.D.; Jacobsson, I.; Roden, L.; Thompson, J.N. New oligosaccharides from heparin and heparan sulfate and their use as substrates for heparin-degrading enzymes (1983), J. Biol. Chem., 258, 7449-7459.
Organisms: Homo sapiens
Natural substrates and products: acetyl-CoA + heparan sulfate alpha-D-glucosaminide -> CoA + heparan sulfate N-acetyl-alpha-D-glucosaminide
Substrates and products: acetyl-CoA + glucosamine-L-iduronic acid-D-glucosamine -> ? (reduced with NaBH4)
Source tissue: skin fibroblast (deficiency on fibroblasts from patients with Sanfillippo syndrome type C)

Meikle, P.J.; Whittle, A.M.; Hopwood, J.J. Human acetyl-coenzyme A:alpha-glucosaminide N-acetyltransferase. Kinetic characterization and mechanistic interpretation (1995), Biochem. J., 308, 327-333.
Organisms: Homo sapiens
Natural substrates and products: acetyl-CoA + heparan sulfate alpha-D-glucosaminide -> CoA + heparan sulfate N-acetyl-alpha-D-glucosaminide
Substrates and products: acetyl-CoA + beta-D-glucosamine -> CoA + N-acetyl-beta-D-glucosamine; acetyl-CoA + heparin alpha-D-glucosaminide -> CoA + heparin N-acetyl-D-glucosamine (also acetylates di- and tetrasaccharide fragments of heparin)
Inhibitors (-): coenzyme A (noncompetitive); desulfo-CoA (competitive against acetyl-CoA); N-acetyl-beta-D-glucosamine (competitive against glucosamine; noncompetitive against acetyl-CoA)
Ki: 0.032 mM for coenzyme A (versus acetyl-CoA); 0.082 mM for coenzyme A (versus beta-D-glucosamine); 0.21 mM for desulfo-CoA (versus beta-D-glucosamine); 0.22 mM for desulfo-CoA (versus acetyl-CoA); 3.8 mM for N-acetyl-beta-D-glucosamine (versus acetyl-CoA); 5.6 mM for N-acetyl-beta-D-glucosamine (versus glucosamine)
KM: 0.0025 mM for acetyl-CoA (pH 7.0); 0.003 mM for beta-D-glucosamine (pH 7.0); 0.054 mM for acetyl-CoA (pH 5.0); 0.37 mM for beta-D-glucosamine (pH 5.0)
Specific activity: 0.000673 µmol/min/mg (lysosomal fraction)
Localisation: lysosome (integral membrane protein)
Source tissue: placenta
pH optimum: 6.5 (tetrasaccharide substrate); 6.5-8 (mono-and disaccharide substrates)
Purification: partial

Voznyi, Y.V.; Karpova, E.A.; Dudukina, T.V.; Tsvetkova, I.V.; Boer, A.M.; Janse, H.C.; van Diggelen, O.P. A fluorometric enzyme assay for the diagnosis of Sanfilippo disease C (MPS III C) (1993), J. Inherit. Metab. Dis., 16, 465-472.
Organisms: Homo sapiens
Natural substrates and products: acetyl-CoA + heparan sulfate alpha-D-glucosaminide -> CoA + heparan sulfate N-acetyl-alpha-D-glucosaminide; enzyme deficiency leads to Sanfilippo syndrome type C, i.e. mucopolysaccharidosis III C
Substrates and products: acetyl-CoA + 4-methylumbelliferyl-alpha-D-glucosaminide -> CoA + 4-methylumbelliferyl-N-acetyl-alpha-D-glucosaminide; acetyl-CoA + 4-methylumbelliferyl-beta-D-glucosaminide -> CoA + 4-methylumbelliferyl-N-acetyl-beta-D-glucosaminide
Activators (+): Triton X-100 (1.5 to 2.5fold stimulation at 0.25% w/v)
Specific activity: Sanfilippo syndrome type C patients in comparison; 0.000017 µmol/min/mg (leukocyte, substrate 4-methylumbelliferyl-alpha-D-glucosaminide + acetyl-CoA); 0.000022 µmol/min/mg (leukocyte, substrate 4-methylumbelliferyl-beta-D-glucosaminide + acetyl-CoA); 0.000058 µmol/min/mg (fibroblast, substrate 4-methylumbelliferyl-beta-D-glucosaminide + acetyl-CoA); 0.000059 µmol/min/mg (fibroblast, substrate 4-methylumbelliferyl-alpha-D-glucosaminide + acetyl-CoA)
Localisation: lysosome
Source tissue: leukocyte (deficiency on leukocytes from patients with Sanfillippo syndrome type C); skin fibroblast (deficiency on fibroblasts from patients with Sanfillippo syndrome type C)
pH optimum: 5.7
Temperature optimum: 37 °C (assay at)

Taute, A.; Watzig, K.; Simons, B.; Lohaus, C.; Meyer, H.E.; Hasilik, A. Presence of detergent-resistant microdomains in lysosomal membranes (2002), Biochem. Biophys. Res. Commun., 298, 5-9.
Organisms: Homo sapiens
Substrates and products: acetyl-CoA + beta-D-glucosamine -> CoA + N-acetyl-beta-D-glucosamine
Localisation: lysosome (integral membrane protein); lysosome (enzyme is acetylated at the cytoplasmic side of the lysosome and the acetyl group is then transferred to the inside where it is used to acetylate heparan sulfate); enzyme is associated to detergent-resistent microdomains of lysosomal membrane
Source tissue: placenta

Gerber, S.A.; Turecek, F.; Gelb, M.H. Design and synthesis of substrate and internal standard conjugates for profiling enzyme activity in the Sanfilippo syndrome by affinity chromatography/electrospray ionization mass spectrometry (2001), Bioconjug. Chem., 12, 603-615.
Organisms: Homo sapiens
Natural substrates and products: acetyl-CoA + heparan sulfate alpha-D-glucosaminide -> CoA + heparan sulfate N-acetyl-alpha-D-glucosaminide; enzyme deficiency leads to Sanfilippo syndrome type C, i.e. mucopolysaccharidosis III C
Application: medicine (overview, design and synthesis of substrate and internal standard conjugates as substrates in enzyme assay for confirmation of enzyme deficiency using a combination of affinity chromatography and electrospray ionization mass spectrometry)
Names used: acetyl-coenzyme:alpha-D-2-amino-glucosamine transferase

Nelson, K.; Melville, E.L.; Meikle, P.J.; Anson, D.S. Immortalisation of a mucopolysaccharidosis type IIIC fibroblast cell line via expression of SV40 T antigen (2003), Cell Biol. Int., 27, 567-570.
Organisms: Homo sapiens
Natural substrates and products: enzyme deficiency causes mucopolysaccharidosis type IIIC
Substrates and products: acetyl-CoA + phosphatidylethanolamine -> CoA + N-acetylphosphatidylethanolamine
Cofactors: acetyl-CoA
Localisation: lysosomal membrane (transmembrane enzyme)
Source tissue: cell culture (from primary skin fibroblasts, wild-type SF4528 and KD8, and MPS IIIC mutants thereof); immortalization of cell lines, the cells retain the mucopolysaccharidosis type IIIC phenotype, overview; skin fibroblast
pH optimum: 7 (assay at)
Temperature optimum: 37 °C (assay at)
Cloning: cytogenetic analysis of skin fibroblast cell lines derived from enzyme-deficient mutant parent cell line and immortalized cell lines
Purification: partially, preparation of lysosomal membranes
Names used: GNAT

Hrebicek, M.; Mrazova, L.; Seyrantepe, V.; Durand, S.; Roslin, N.M.; Noskova, L.; Hartmannova, H.; Ivanek, R.; Cizkova, A.; Poupetova, H.; Sikora, J.; Urinovska, J.; Stranecky, V.; Zeman, J.; Lepage, P.; Roquis, D.; Verner, A.; Ausseil, J.; Beesley, C.E.; Maire, I.; Poorthuis, B.J.; van de Kamp, J. Mutations in TMEM76* cause mucopolysaccharidosis IIIC (Sanfilippo C syndrome) (2006), Am. J. Hum. Genet., 79, 807-819.
Organisms: Homo sapiens, Mus musculus
Protein: HGSNAT (Q68CP4) [Homo sapiens]; Hgsnat (Q3UDW8) [Mus musculus]
Natural substrates and products: acetyl-CoA + heparan sulfate alpha-D-glucosaminide -> CoA + heparan sulfate N-acetyl-alpha-D-glucosaminide (mucopolysaccharidosis IIIC (MPS IIIC, or Sanfilippo C syndrome) is a lysosomal storage disorder caused by the inherited deficiency of the lysosomal membrane enzyme acetyl-coenzyme A:alpha-glucosaminide N-acetyltransferase, which leads to impaired degradation of heparan sulfate. Structural protein that transports the activated acetyl residues across the cell membrane) [Homo sapiens, Mus musculus]
Substrates and products: acetyl-CoA + 4-methylumbelliferyl-alpha-D-glucosaminide -> CoA + 4-methylumbelliferyl-N-acetyl-alpha-D-glucosaminide [Homo sapiens, Mus musculus]; acetyl-CoA + heparan sulfate alpha-D-glucosaminide -> CoA + heparan sulfate N-acetyl-alpha-D-glucosaminide [Homo sapiens, Mus musculus]
Localisation: lysosome [Homo sapiens, Mus musculus]
Names used: acetyl-coenzyme A:alpha-glucosaminide N-acetyltransferase [Mus musculus]; acetylcoenzyme A:alpha-glucosaminide N-acetyltransferase [Homo sapiens]; TMEM76 [Homo sapiens]; transmembrane protein 76 [Homo sapiens, Mus musculus]

Ausseil, J.; Landry, K.; Seyrantepe, V.; Trudel, S.; Mazur, A.; Lapointe, F.; Pshezhetsky, A.V. An acetylated 120-kDa lysosomal transmembrane protein is absent from mucopolysaccharidosis IIIC fibroblasts: a candidate molecule for MPS IIIC (2006), Mol. Genet. Metab., 87, 22-31.
Organisms: Homo sapiens
Protein: HGSNAT (Q68CP4)
Substrates and products: acetyl-CoA + 4-methylumbelliferyl-alpha-D-glucosaminide -> CoA + 4-methylumbelliferyl-N-acetyl-alpha-D-glucosaminide
Specific activity: 0.34 µmol/min/mg; 5.351 µmol/min/mg
Localisation: lysosomal membrane (lysosomal transmembrane protein)
Source tissue: liver; placenta; skin fibroblast (the enzyme is present in the lysosomal membranes purified from the normal human skin fibroblasts, but absent in those from the skin fibroblasts of patients with mucopolysaccharidosis IIIC)
Subunits: x * 120000, SDS-PAGE; two major bands are detected by SDS-PAGE, 12000 Da (catalytic subunit) and 145000 Da
Molecular weight: 120000 Da (x * 120000, SDS-PAGE); 240000 Da (gel filtration)
pI: 7.4 (chromatofocusing)

Feldhammer, M.; Durand, S.; Mrazova, L.; Boucher, R.M.; Laframboise, R.; Steinfeld, R.; Wraith, J.E.; Michelakakis, H.; van Diggelen, O.P.; Hrebicek, M.; Kmoch, S.; Pshezhetsky, A.V. Sanfilippo syndrome type C: mutation spectrum in the heparan sulfate acetyl-CoA: alpha-glucosaminide N-acetyltransferase (HGSNAT) gene (2009), Hum. Mutat., 30, 918-925.
Organisms: Homo sapiens
Natural substrates and products: acetyl-CoA + heparan sulfate alpha-D-glucosaminide -> CoA + heparan sulfate N-acetyl-alpha-D-glucosaminide
Cofactors: acetyl-CoA
Localisation: lysosomal membrane
Variants: c.1-1925_118+296del, mutation, 2339-bp deletion including exon 1; c.1030C>T, missense mutation, predicted effect on protein, p.R344C; c.1209G>T, missense mutation, predicted effect on protein, p.W403C; c.1250+1G>A, splicing site mutation, intron 12; c.1250+2T>C, splicing site mutation, intron 12; c.1271dupG, mutation, predicted effect on protein, p.I425HfsX45; c.1411G>A, missense mutation, predicted effect on protein, p.E471K; c.1441G>T, polymorphism, predicted effect on protein, p.V481L; c.1457G>A, missense mutation, predicted effect on protein, p.G486E; c.1466C>A, missense mutation, predicted effect on protein, p.A489E; c.1516C>T, nonsense mutation, predicted effect on protein, p.R506X, premature termination codon; c.1542+4dupA, splicing site mutation, intron 15; c.1553C>T, missense mutation, predicted effect on protein, p.S518F; c.1622C>T, missense mutation, predicted effect on protein, p.S541L; c.1674C>G, nonsense mutation, predicted effect on protein, p.Y558X, premature termination codon; c.1843G>A, polymorphism, predicted effect on protein, p.A615T; c.410T>C, missense mutation, predicted effect on protein, p.L137P; c.493+1G>A, splicing site mutation, intron 4; c.641delG, mutation, predicted effect on protein, p.Gly214AspfsX62; c.739delA, mutation, predicted effect on protein, p.R247GfsX29; c.744-2A>G, splicing site mutation, intron 7; c.848C>T, missense mutation, predicted effect on protein, p.P283L; c.852-1G>A, splicing site mutation, intron 9; c.887C>A, nonsense mutation, predicted effect on protein, p.S296X, premature termination codon
Application: medicine (mucopolysaccharidosis type IIIC or Sanfilippo syndrome type C is an autosomal recessive disorder caused by deficiency of heparan sulfate acetyl-CoA:alpha-glucosaminide N-acetyltransferase)
Names used: heparan sulfate acetyl-CoA: alpha-glucosaminide N-acetyltransferase; HGSNAT

Feldhammer, M.; Durand, S.; Pshezhetsky, A.V. Protein misfolding as an underlying molecular defect in mucopolysaccharidosis III type C (2009), PLoS ONE, 4, e7434.
Organisms: Homo sapiens
Natural substrates and products: acetyl-CoA + heparan sulfate alpha-D-glucosaminide -> CoA + heparan sulfate N-acetyl-alpha-D-glucosaminide
Substrates and products: acetyl-CoA + 4-methylumbelliferyl beta-D-glucosaminide -> ? (substrate activity assay)
Cofactors: acetyl-CoA
Inhibitors (-): D-glucosamine (competitive inhibitor)
Specific activity: mutant A489E, relative activity 23.1%, wild-type 100%; mutant A615T, relative activity 54.9%, wild-type 100%; mutant C76F, relative activity 15.4%, wild-type 100%; mutant D562V, relative activity 22.0%, wild-type 100%; mutant E471K, relative activity 19.8%, wild-type 100%; mutant G262R, relative activity 17.6%, wild-type 100%; mutant G424S, relative activity 18.7%, wild-type 100%; mutant K523Q, relative activity 96.7%, wild-type 100%; mutant L137P, relative activity 17.6%, wild-type 100%; mutant M482K, relative activity 24.2%, wild-type 100%; mutant N273K, relative activity 18.7%, wild-type 100%; mutant P237Q, relative activity 108.8%, wild-type 100%; mutant P283L, relative activity 20.9%, wild-type 100%; mutant P571L, relative activity 22.0%, wild-type 100%; mutant R344C, relative activity 12.1%, wild-type 100%; mutant R344H, relative activity 14.3%, wild-type 100%; mutant S518F, relative activity 30.8%, wild-type 100%; mutant S539C, relative activity 27.5%, wild-type 100%; mutant S541L, relative activity 23.1%, wild-type 100%; mutant V481L, relative activity 114.3%, wild-type 100%; mutant W403C, relative activity 17.6%, wild-type 100%
Localisation: lysosomal membrane
Source tissue: skin fibroblast
Variants: A489E (missense mutant, mutation causes misfolding of the enzyme, which is abnormally glycosylated and not targeted to the lysosome, but retained in the endoplasmic reticulum); A615T (mutant represents a rare polymorphism which has no effect on the activity, processing and targeting of the enzyme); C76F (missense mutant, mutation causes misfolding of the enzyme, which is abnormally glycosylated and not targeted to the lysosome, but retained in the endoplasmic reticulum); D562V (missense mutant, mutation causes misfolding of the enzyme, which is abnormally glycosylated and not targeted to the lysosome, but retained in the endoplasmic reticulum); E471K (missense mutant, mutation causes misfolding of the enzyme, which is abnormally glycosylated and not targeted to the lysosome, but retained in the endoplasmic reticulum); G262R (missense mutant, mutation causes misfolding of the enzyme, which is abnormally glycosylated and not targeted to the lysosome, but retained in the endoplasmic reticulum); G424S (missense mutant, mutation causes misfolding of the enzyme, which is abnormally glycosylated and not targeted to the lysosome, but retained in the endoplasmic reticulum); K523Q (mutant represents a rare polymorphism which has no effect on the activity, processing and targeting of the enzyme); L137P (missense mutant, mutation causes misfolding of the enzyme, which is abnormally glycosylated and not targeted to the lysosome, but retained in the endoplasmic reticulum); M482K (missense mutant, mutation causes misfolding of the enzyme, which is abnormally glycosylated and not targeted to the lysosome, but retained in the endoplasmic reticulum); N273K (missense mutant, mutation causes misfolding of the enzyme, which is abnormally glycosylated and not targeted to the lysosome, but retained in the endoplasmic reticulum); P237Q (mutant represents a rare polymorphism which has no effect on the activity, processing and targeting of the enzyme); P283L (missense mutant, mutation causes misfolding of the enzyme, which is abnormally glycosylated and not targeted to the lysosome, but retained in the endoplasmic reticulum); P571L (missense mutant, mutation causes misfolding of the enzyme, which is abnormally glycosylated and not targeted to the lysosome, but retained in the endoplasmic reticulum); R344C (missense mutant, mutation causes misfolding of the enzyme, which is abnormally glycosylated and not targeted to the lysosome, but retained in the endoplasmic reticulum); R344H (missense mutant, mutation causes misfolding of the enzyme, which is abnormally glycosylated and not targeted to the lysosome, but retained in the endoplasmic reticulum); S518F (missense mutant, mutation causes misfolding of the enzyme, which is abnormally glycosylated and not targeted to the lysosome, but retained in the endoplasmic reticulum); S539C (missense mutant, mutation causes misfolding of the enzyme, which is abnormally glycosylated and not targeted to the lysosome, but retained in the endoplasmic reticulum); S541L (missense mutant, mutation causes misfolding of the enzyme, which is abnormally glycosylated and not targeted to the lysosome, but retained in the endoplasmic reticulum); V481L (mutant represents a rare polymorphism which has no effect on the activity, processing and targeting of the enzyme); W403C (missense mutant, mutation causes misfolding of the enzyme, which is abnormally glycosylated and not targeted to the lysosome, but retained in the endoplasmic reticulum)
Molecular weight: 67000 Da (all missense mutants have a smaller molecular mass of ca. 67 kDa, determined by SDS-PAGE and Western blot analysis); 77000 Da (the four polymorphisms, mutant P237Q, V481L, K523Q and A615T, determined by SDS-PAGE and Western blot analysis); 77000 Da (wild-type enzyme, determined by SDS-PAGE and Western blot analysis)
pH optimum: 5.7 (activity assay)
Temperature optimum: 37 °C (activity assay)
Cloning: into the pCTAP vector
Purification: purified from transfected COS-7 cells by ion-exchange chromatography on a Mono Q HR 5/5 column
Application: medicine (mucopolysaccharidosis type IIIC or Sanfilippo syndrome type C is an autosomal recessive disorder caused by deficiency of heparan sulfate acetyl-CoA:alpha-glucosaminide N-acetyltransferase)
Names used: heparan sulfate acetyl-CoA:alpha-glucosaminide N-acetyltransferase; HGSNAT

Durand, S.; Feldhammer, M.; Bonneil, E.; Thibault, P.; Pshezhetsky, A.V. Analysis of the biogenesis of heparan sulfate acetyl-CoA:alpha-glucosaminide N-acetyltransferase provides insights into the mechanism underlying its complete deficiency in mucopolysaccharidosis IIIC (2010), J. Biol. Chem., 285, 31233-31242.
Organisms: Homo sapiens
Protein: HGSNAT (Q68CP4) (isoform 2)
Localisation: lysosome (the enzyme is synthesized as a catalytically inactive 77-kDa precursor that is transported to the lysosomes via an adaptor protein-mediated pathway that involves conserved tyrosine- and dileucine-based lysosomal targeting signals in its C-terminal cytoplasmic domain with a contribution from a dileucine-based signal in the N-terminal cytoplasmic loop. In the lysosome, the precursor is cleaved into a 29-kDa N-terminal alpha-chain and a 48-kDa C-terminal beta-chain, and assembled into active 440-kDa oligomers. The subunits are held together by disulfide bonds between at least two cysteine residues, Cys123 and Cys434, in the lysosomal luminal loops of the enzyme.)
Post-translational modification: proteolytic modification (enzyme is synthesized as a catalytically inactive 77-kDa precursor that is transported to the lysosomes via an adaptor protein-mediated pathway that involves conserved tyrosine- and dileucine-based lysosomal targeting signals in its C-terminal cytoplasmic domain with a contribution from a dileucine-based signal in the N-terminal cytoplasmic loop. In the lysosome, the precursor is cleaved into a 29-kDa N-terminal alpha-chain and a 48-kDa C-terminal beta-chain, and assembled into active 440-kDa oligomers. The subunits are held together by disulfide bonds between at least two cysteine residues, Cys123 and Cys434, in the lysosomal luminal loops of the enzyme. Proteolytic cleavage may allow the nucleophile residue, His269, in the active site to access the substrate acetyl-CoA in the cytoplasm, for further transfer of the acetyl group to the terminal glucosamine on heparan sulfate)
Variants: C123S (mutation within the lysosomal luminal loops, complete loss of activity. Mutants does not undergo intralysosomal maturation and does not form the mature oligomer); C151S (mutation within the lysosomal luminal loops, complete loss of activity. Mutants does not undergo intralysosomal maturation); C305S (mutation within the predicted cytosolic luminal loops, no loss of activity); C308S (mutation within the predicted cytosolic luminal loops, no loss of activity); C374S (mutation within the predicted cytosolic luminal loops, no loss of activity); C434S (mutation within the lysosomal luminal loops, complete loss of activity. Mutants does not undergo intralysosomal maturation and does not form the mature oligomer); C76F (mutation within the lysosomal luminal loops, complete loss of activity. Mutants does not undergo intralysosomal maturation); C79S (mutation within the lysosomal luminal loops, complete loss of activity. Mutants does not undergo intralysosomal maturation); H269A (complete loss of enzymic activity, intralysosomal processing is retained); H451A (complete loss of enzymic activity, no processing observed); H605A (complete loss of enzymic activity, no processing observed); L208A/I209A (mutation in a predicted dileucine targeting motif, mutant displays both lysosomal and plasma membrane localization); deletion of 12 residues at the C terminus of the enzyme, del624-635, leads to localization of the protein to the plasma membrane, in contrast to the lysosomal localization of wild-type enzyme. Mutant protein does not show maturation and has no enzymic activity
Subunits: oligomer (x * 48000, SDS-PAGE of mature protein)
Molecular weight: 48000 Da (x * 48000, SDS-PAGE of mature protein); 260000 Da (gel filtration)

Haer-Wigman, L.; Newman, H.; Leibu, R.; Bax, N.M.; Baris, H.N.; Rizel, L.; Banin, E.; Massarweh, A.; Roosing, S.; Lefeber, D.J.; Zonneveld-Vrieling, M.N.; Isakov, O.; Shomron, N.; Sharon, D.; Den Hollander, A.I.; Hoyng, C.B.; Cremers, F.P.; Ben-Yosef, T. Non-syndromic retinitis pigmentosa due to mutations in the mucopolysaccharidosis type IIIC gene, heparan-alpha-glucosaminide N-acetyltransferase (HGSNAT) (2015), Hum. Mol. Genet., 24, 3742-3751.
Organisms: Homo sapiens
Protein: HGSNAT (Q68CP4)
Application: medicine (identification of HGSNAT mutations in six patients with non-syndromic retinitis pigmentosa. Homozygous HGSNAT variant c.370A>T leads to partial skipping of exon 3. In other patients with retinitis pigmentosa, a complex HGSNAT variant, c.[398G>C; 1843G>A] on one allele, and c.1843G>A on the other allele, is found. HGSNAT activity levels in blood leukocytes of patients are reduced compared with healthy controls, but usually higher than those in mucopolysaccharidosis type IIIC patients. All patients are diagnosed with non-syndromic retinitis pigmentosa and do not exhibit neurological deterioration, or any phenotypic features consistent with in mucopolysaccharidosis type IIIC. Four of the patients are over 60 years old, exceeding by far the life expectancy of mucopolysaccharidosis IIIC patients)

Choi, Y.; Tuzikov, A.B.; Ovchinnikova, T.V.; Bovin, N.V.; Pshezhetsky, A.V. Novel direct assay for acetyl-CoA:alpha-glucosaminide N-acetyltransferase using BODIPY-glucosamine as a substrate (2015), JIMD Rep., 28, 11-18.
Organisms: Homo sapiens
Protein: HGSNAT (Q68CP4)
Substrates and products: acetyl-CoA + 1-[4,4-difluoro-5,7-dimethyl-4-bora-3a,4a-diaza-s-indacene-3-propionyl-glycylamino]-beta-D-glucosamine -> CoA + 1-[4,4-difluoro-5,7-dimethyl-4-bora-3a,4a-diaza-s-indacene-3-propionyl-glycylamino]-N-acetyl-beta-D-glucosamine (i.e. fluorescent BODIPY-glucosamine); acetyl-CoA + 4-methylumbelliferyl-beta-D-glucosaminide -> CoA + 4-methylumbelliferyl-N-acetyl-beta-D-glucosaminide; acetyl-CoA + heparan sulfate alpha-D-glucosaminide -> CoA + heparan sulfate N-acetyl-alpha-D-glucosaminide
Inhibitors (-): D-glucosamine
Ki: 0.26 mM for D-glucosamine (substrate 1-[4,4-difluoro-5,7-dimethyl-4-bora-3a,4a-diaza-s-indacene-3-propionyl-glycylamino]-beta-D-glucosamine, pH 6.5, 37°C); 0.28 mM for D-glucosamine (substrate 4-methylumbelliferyl-beta-D-glucosaminide, pH 6.5, 37°C)
Cloning: transfection of COS-7 cells
Application: analysis (direct method to assay HGSNAT enzymatic activity using fluorescent BODIPY-glucosamine, i.e. 1-[4,4-difluoro-5,7-dimethyl-4-bora-3a,4a-diaza-s-indacene-3-propionyl-glycylamino]-beta-D-glucosamine, as a substrate); medicine (direct method to assay HGSNAT enzymatic activity using fluorescent BODIPY-glucosamine, i.e. 1-[4,4-difluoro-5,7-dimethyl-4-bora-3a,4a-diaza-s-indacene-3-propionyl-glycylamino]-beta-D-glucosamine, as a substrate. Cultured fibroblasts of mucopolysaccharidosis III type C patients show a profound deficiency of HGSNAT activity as compared to normal controls as well as to mucopolysaccharidosis III type A and D patients known to have normal HGSNAT activity)
Names used: HGSNAT